Organism: Saccharomyces cerevisiae S288C
Source: YHTP2008, clusters from affinity purification and mass spectrometry

Subunits:
1. ARO3
2. BCS1

Complex: High-throughput cluster 354